beta-D-GlcNAc-(1->3)-beta-L-Rha-(1->4)-alpha-D-GlcNAc-PP-Und (cpd47376) in ModelSEED biochemistry

formula C77H126N2O21P2, charge -2, mass 1477.791; SMILES CC(=O)N[C@H]1[C@@H](OP(=O)([O-])OP(=O)([O-])OC/C=C(/C)CC/C=C(/C)CC/C=C(/C)CC/C=C(/C)CC/C=C(/C)CC/C=C(/C)CC/C=C(/C)CC/C=C(/C)CC/C=C(\C)CC/C=C(\C)CCC=C(C)C)O[C@H](CO)[C@@H](O[C@H]2O[C@@H](C)[C@H](O)[C@@H](O[C@@H]3O[C@H](CO)[C@@H](O)[C@H](O)[C@H]3NC(C)=O)[C@H]2O)[C@@H]1O; InChIKey LMDLFEPWQWWKID-XGASYLBZSA-L

Synonyms: N-acetyl-beta-D-glucosaminyl-(1->3)-beta-L-rhamnopyranosyl-(1->4)-N-acetyl-alpha-D-glucosaminyl-diphospho-ditrans,octacis-undecaprenol

MetaCyc CPD-24297

Formed in:
- UDP-N-acetylglucosamine + beta-L-Rha-(1->4)-alpha-D-GlcNAc-PP-Und <=> UDP + H+ + beta-D-GlcNAc-(1->3)-beta-L-Rha-(1->4)-alpha-D-GlcNAc-PP-Und (rxn59492)
Consumed in:
- Phosphoenolpyruvate + beta-D-GlcNAc-(1->3)-beta-L-Rha-(1->4)-alpha-D-GlcNAc-PP-Und => Phosphate + beta-D-GlcNAc46Pyr-(1->3)-beta-L-Rha-(1->4)-alpha-D-GlcNAc-PP-Und (rxn60255)